nitrate reduction IV (dissimilatory)

Organisms with evidence: Aliivibrio fischeri, Escherichia coli str. K-12 substr. MG1655, Shewanella oneidensis MR-1
Source: MetaCyc

Identifier: PWY-5674
Synonyms: dissimilatroy nitrate reduction; nitrate respiration; repiratory ammonification
Pathway class: Anaerobic Respiration; Nitrate Reduction
Expected taxonomic range: Bacteria

Reaction steps:
1. nitrate + 2 reduced [NapC protein] + 2 H+ => H2O + 2 oxidized [NapC protein] + nitrite (EC 1.9.6.1; NITRATE-REDUCTASE-CYTOCHROME-RXN)
   enzyme: nitrate reductase [Aliivibrio fischeri], encoded by napA (VF_1905) + napB (Q5E3J7); cofactors: bis(guanylyl molybdopterin) cofactor, a [4Fe-4S] iron-sulfur cluster, a c-type cytochrome
   enzyme: nitrate reductase (cytochrome) [Escherichia coli], encoded by napB (b2203) + napA (b2206); cofactors: heme c, a [4Fe-4S] iron-sulfur cluster, bis(guanylyl molybdopterin) cofactor; located in periplasm (sensu Gram-negative Bacteria)
2. nitrite + 8 H+ + 6 reduced c-type cytochrome => ammonium + 2 H2O + 6 oxidized c-type cytochrome (EC 1.7.2.2; 1.7.2.2-RXN)
   enzyme: nitrite reductase [Aliivibrio fischeri], encoded by nrfA (VF_1554); cofactors: heme c; located in periplasm (sensu Gram-negative Bacteria)
   enzyme: nitrite reductase [Shewanella oneidensis], encoded by otr (Q8E9W8); located in periplasm (sensu Gram-negative Bacteria)

Genes (4): napA, napB, nrfA, otr
